Biological origin of free radicals and their effect on cell viability
Dual role of Endoplasmic Reticulum Stress-Mediated Unfolded Protein Response Signaling Pathway in Carcinogenesis. Natalia Siwecka, et al. Int J Mol Sci. 2019 Sep;20(18):4354. PMC6770252, F3

Biological origin of free radicals and their effect on cell viability. Reactive Oxygen Species (ROS) are generally derived both from intrinsic factors (enzymatic reactions physiologically conducted in subcellular organelles) and from the numerous extrinsic ones. Although ROS evidently remain essential for normal functioning of the cell, including immune response or redox signaling, their overload may prove harmful and cause significant damage. Ultimately, it may lead to execution of apoptotic or necrotic cell death or even drive tumor growth. Unfolded Protein Response (UPR) signaling pathway is closely linked to ROS-induced oxidative stress and it becomes activated to address cellular redox imbalance.

Candidate Homo sapiens genes, from OCR of the figure and alias matching: NOX4, ATF6, ATF4, XBP1, BAX
